Organism: Bos taurus
Source: CORUM 5.0

Subunits:
- COG1
- COG2
- COG3
- COG4
- COG5
- COG6
- COG7
- COG8

Complex: COG complex